E3 ubiquitin ligase: RAD18 (RAD18 E3 ubiquitin protein ligase)
Species: Homo sapiens
Database: UbiBrowser, known E3 ligase substrates
Description: E3 family: RING

Substrates (6):
- FANCD2 (FA complementation group D2): PMID 20675655
- PCNA (proliferating cell nuclear antigen): PCNA is mono-ubiquitinated through RAD6 and RAD18, modified by lysine-63-linked multi-ubiquitination--which additionally requires MMS2, UBC13 and RAD5--and is conjugated to SUMO by UBC9; PMID 12226657
- TP53BP1 (tumor protein p53 binding protein 1): RAD18 associates with 53BP1 and is recruited to DSB sites in a 53BP1-dependent manner specifically during G1-phase, RAD18 monoubiquitinates KBD domain of 53BP1 at lysine 1268 in vitro; PMID 19228710
- RAD18 (RAD18 E3 ubiquitin protein ligase): Multiple ubiquitinated bands of Rad18 were detected in vitro in the presence of E1, E2 (Rad6), and methylated ubiquitin, indicating that Rad18 was monoubiquitinated at multiple sites through autoubiquitination; PMID 15509568
- TP53 (tumor protein p53): Mechanistic studies found that LINC00355 that mainly located in the nucleus, acting as a transcriptional activator, promoted transcription of RAD18 and UBE3C, which both bind to P53 and mediate the ubiquitination and degradation of P53; PMID 33083020
- RFC2 (replication factor C subunit 2): Furthermore RFC2 was ubiquitylated by the RAD6-RAD18 complex in vitro, and its modification was inhibited in the presence of RPA; PMID 18245774
